ModelSEED biochemistry: compounds

N(4)-[alpha-D-mannosyl-(1->2)-alpha-D-mannosyl-glycan]-L-asparagine residue (cpd38026): formula C16H27N2O13R3, charge 1; SMILES *[NH2+][C@@H](CC(=O)N*O[C@H]1O[C@H](CO)[C@@H](O)[C@H](O)[C@@H]1O[C@H]1O[C@H](CO)[C@H](O)[C@H](O)[C@H]1O)C(*)=O; ChEBI 140357
N(4)-[6-(N-acetyl-alpha-D-glucosaminyl-1-phospho)-alpha-D-mannosyl-(1->2)-alpha-D-mannosyl-glycan]-L-asparagine residue (cpd38027): formula C24H40N3O21PR3, charge 0; SMILES *[NH2+][C@@H](CC(=O)N*O[C@H]1O[C@H](CO)[C@@H](O)[C@H](O)[C@@H]1O[C@H]1O[C@H](COP(=O)([O-])O[C@H]2O[C@H](CO)[C@@H](O)[C@H](O)[C@H]2NC(C)=O)[C@H](O)[C@H](O)[C@H]1O)C(*)=O; ChEBI 140369
N(4)-[6-phospho-alpha-D-mannosyl-(1->2)-alpha-D-mannosyl-glycan]-L-asparagine residue (cpd38028): formula C16H26N2O16PR3, charge -1; SMILES *[NH2+][C@@H](CC(=O)N*O[C@H]1O[C@H](CO)[C@@H](O)[C@H](O)[C@@H]1O[C@H]1O[C@H](COP(=O)([O-])[O-])[C@H](O)[C@H](O)[C@H]1O)C(*)=O; ChEBI 140371
(3R)-hydroxybutanoate pentamer (cpd38030): formula C20H31O11, charge -1; SMILES C[C@H](CC(=O)[O-])OC(=O)C[C@@H](C)OC(=O)C[C@@H](C)OC(=O)C[C@@H](C)OC(=O)C[C@@H](C)O; InChIKey REGBMADJTTZONK-KJWHEZOQSA-M; synonyms (3R,7R,11R,15R,19R)-19-hydroxy-3,7,11,15-tetramethyl-5,9,13,17-tetraoxo-4,8,12,16-tetraoxaicosan-1-oate; ChEBI 140383; reaction: H2O + [(3R)-hydroxybutanoate](n) <=> H+ + (3R)-hydroxybutanoate pentamer + [(3R)-hydroxybutanoate](n-5) (rxn54089)
(3R)-hydroxybutanoate tetramer (cpd38031): formula C16H25O9, charge -1; SMILES C[C@H](CC(=O)[O-])OC(=O)C[C@@H](C)OC(=O)C[C@@H](C)OC(=O)C[C@@H](C)O; InChIKey KKXWXOTXCXUUCX-DDHJBXDOSA-M; synonyms (3R)-3-{[(3R)-3-{[(3R)-3-{[(3R)-3-hydroxybutanoyl]oxy}butanoyl]oxy}butanoyl]oxy}butanoate; (3R)-3-{[(3R)-3-{[(3R)-3-{[(3R)-3-hydroxybutyryl]oxy}butyryl]oxy}butyryl]oxy}butyrate; ChEBI 140384; reaction: H2O + [(3R)-hydroxybutanoate](n) <=> H+ + (3R)-hydroxybutanoate tetramer + [(3R)-hydroxybutanoate](n-4) (rxn54088)
(3R)-hydroxybutanoate trimer (cpd38032): formula C12H19O7, charge -1; SMILES C[C@H](CC(=O)[O-])OC(=O)C[C@@H](C)OC(=O)C[C@@H](C)O; InChIKey CWLWBMWELZSMPG-IWSPIJDZSA-M; synonyms (3R)-3-{[(3R)-3-{[(3R)-3-hydroxybutanoyl]oxy}butanoyl]oxy}butanoate; (3R)-3-{[(3R)-3-{[(3R)-3-hydroxybutyryl]oxy}butyryl]oxy}butyrate; ChEBI 140385; reaction: H2O + [(3R)-hydroxybutanoate](n) <=> H+ + (3R)-hydroxybutanoate trimer + [(3R)-hydroxybutanoate](n-3) (rxn54087)
N-acyl-1-O-(1Z-alkenyl)-sn-glycero-3-phosphoethanolamine (cpd38033): formula C8H13NO7PR2, charge -1; SMILES */C=C\OC[C@@H](O)COP(=O)([O-])OCCNC(*)=O; synonyms 1-O-(1Z-alkenyl)-sn-glycero-3-phospho-(N-acyl)-ethanolamine(1-); 1-O-[(Z)-alk-1-enyl]-N-acyl-sn-glycero-3-phosphoethanolamine(1-); 1-[(Z)-alk-1-enyl]-sn-glycero-3-phospho-N-acylethanolamine(1-); N-acyl-1-(alk-1Z-enyl)-lysoPlsEt(1-); lysopNAPE(1-); ChEBI 140403; reaction: H2O + N-acyl-1-O-(1Z-alkenyl)-sn-glycero-3-phosphoethanolamine <=> H+ + N-(Long-chain-acyl)ethanolamine + 1-(1-Alkenyl)-sn-glycero-3-phosphate (rxn53439)
(9Z-hexadecenoyl)-sn-glycero-3-phosphocholine (cpd38034): formula C8H18NO6PR2, charge 0; SMILES *OC[C@H](COP(=O)([O-])OCC[N+](C)(C)C)O*; synonyms LPC(16:1(9Z)); [(9Z)-hexadecenoyl]-sn-glycero-3-phosphocholines; lysophosphatidylcholine 16:1(9Z); palmitoleoyl-sn-glycero-3-phosphocholine; palmitoleoyl-sn-glycero-3-phosphocholines; ChEBI 140432; reaction: Glycerophosphocholine + 16:1-delta9-CoA <=> CoA + (9Z-hexadecenoyl)-sn-glycero-3-phosphocholine (rxn54053)
(9Z,12Z-octadecadienoyl)-sn-glycero-3-phosphocholine (cpd38035): formula C8H18NO6PR2, charge 0; SMILES *OC[C@H](COP(=O)([O-])OCC[N+](C)(C)C)O*; synonyms LPC 18:2n-6; ChEBI 140444; reaction: Glycerophosphocholine + Linoleoyl-CoA <=> CoA + (9Z,12Z-octadecadienoyl)-sn-glycero-3-phosphocholine (rxn54035)
(9Z,12Z,15Z-octadecatrienoyl)-sn-glycero-3-phosphocholine (cpd38036): formula C8H18NO6PR2, charge 0; SMILES *OC[C@H](COP(=O)([O-])OCC[N+](C)(C)C)O*; synonyms (9Z,12Z,15Z)18:3-LPC; ChEBI 140445; reaction: Glycerophosphocholine + alpha-Linolenoyl-CoA <=> CoA + (9Z,12Z,15Z-octadecatrienoyl)-sn-glycero-3-phosphocholine (rxn54038)
(12R-hydroxy-9Z-octadecenoyl)-sn-glycero-3-phosphocholine (cpd38037): formula C8H18NO6PR2, charge 0; SMILES *OC[C@H](COP(=O)([O-])OCC[N+](C)(C)C)O*; synonyms (12-hydroxy)-18:1n-9-LPC; ChEBI 140446; reaction: Glycerophosphocholine + 12-hydroxy-9-octadecenoyl-CoA <=> CoA + (12R-hydroxy-9Z-octadecenoyl)-sn-glycero-3-phosphocholine (rxn54036)
N-acyl-1-O-(1Z-alkenyl)-2-acyl-sn-glycero-3-phosphoethanolamine (cpd38038): formula C9H12NO8PR3, charge -1; SMILES */C=C\OC[C@H](COP(=O)([O-])OCCNC(*)=O)OC(*)=O; synonyms 1-O-[(1Z)-alkenyl]-2-acyl-sn-glycero-3-phospho-N-acylethanolamine(1-); 1-O-[(1Z)-alkenyl]-N,2-diacyl-sn-glycero-3-phosphoethanolamine(1-); 1-[(1Z)-alkenyl]-2-acyl-sn-glycero-3-phospho-N-acylethanolamine(1-); pNAPE(1-); ChEBI 140451; reaction: a 1,2-diacyl-sn-glycero-3-phosphocholine + 1-O-(1Z-alkenyl)-2-acyl-sn-glycero-3-phosphoethanolamine <=> H+ + N-acyl-1-O-(1Z-alkenyl)-2-acyl-sn-glycero-3-phosphoethanolamine + a 2-acyl-sn-glycero-3-phosphocholine (rxn55495)
1-O-(1Z-octadecenoyl)-2-(9Z-octadecenoyl)-sn-glycero-3-phosphate (cpd38039): formula C39H73O7P, charge -2; SMILES CCCCCCCC/C=C\CCCCCCCC(=O)O[C@H](CO/C=C\CCCCCCCCCCCCCCCC)COP(=O)([O-])[O-]; InChIKey ZJGMUQGWZOJOAO-VDWFBKDDSA-L; synonyms (2R)-2-{[(9Z)-octadec-9-enoyl]oxy}-3-{[(1Z)-octadec-1-en-1-yl]oxy}propyl phosphate; 1-O-(1Z-octadecenyl)-2-oleoyl-sn-glycero-3-phosphate(2-); PA(O-18:1(1Z)/18:1(9Z))(2-); PA(P-18:0/18:1(9Z))(2-); ChEBI 140452; reaction: H2O + 1-(1Z-octadecenoyl)-2-(9Z-octadecenoyl)-sn-glycero-3-phospho-N-hexadecanoyl-ethanolamine <=> H+ + Palmidrol + 1-O-(1Z-octadecenoyl)-2-(9Z-octadecenoyl)-sn-glycero-3-phosphate (rxn54101)
1,2,3-tri-(12R-hydroxy-9Z-octadecenoyl)-glycerol (cpd38041): formula C57H104O9, charge 0; SMILES CCCCCC[C@@H](O)C/C=C\CCCCCCCC(=O)OCC(COC(=O)CCCCCCC/C=C\C[C@H](O)CCCCCC)OC(=O)CCCCCCC/C=C\C[C@H](O)CCCCCC; InChIKey ZEMPKEQAKRGZGQ-VBJOUPRGSA-N; synonyms glyceryl triricinoleate; propane-1,2,3-triyl (9Z,12R,9'Z,12'R,9''Z,12''R)tris(12-hydroxyoctadec-9-enoate); ChEBI 140471; reaction: 12-hydroxy-9-octadecenoyl-CoA + 1,2-di-(12R-hydroxy-9Z-octadecenoyl)-sn-glycerol <=> CoA + 1,2,3-tri-(12R-hydroxy-9Z-octadecenoyl)-glycerol (rxn54115)
O(3)-(beta-D-galactosyl-(1->3)-beta-D-galactosyl-(1->4)-beta-D-2-O-phospho-xylosyl)-L-serine residue (cpd38042): formula C20H33NO19PR2, charge -1; SMILES *[NH2+][C@@H](CO[C@@H]1OC[C@@H](O[C@@H]2O[C@H](CO)[C@H](O)[C@H](O[C@@H]3O[C@H](CO)[C@H](O)[C@H](O)[C@H]3O)[C@H]2O)[C@H](O)[C@H]1OP(=O)([O-])[O-])C(*)=O; ChEBI 140494
O(3)-(beta-D-glucuronosyl-(1->3)-beta-D-galactosyl-(1->3)-beta-D-galactosyl-(1->4)-beta-D-2-O-phospho-xylosyl)-L-serine residue (cpd38043): formula C26H40NO25PR2, charge -2; SMILES *[NH2+][C@@H](CO[C@@H]1OC[C@@H](O[C@@H]2O[C@H](CO)[C@H](O)[C@H](O[C@@H]3O[C@H](CO)[C@H](O)[C@H](O[C@@H]4O[C@H](C(=O)[O-])[C@@H](O)[C@H](O)[C@H]4O)[C@H]3O)[C@H]2O)[C@H](O)[C@H]1OP(=O)([O-])[O-])C(*)=O; ChEBI 140495
dihydro-heme d1 (cpd38045): formula C34H28FeN4O10, charge -4; SMILES CC1=C(CCC(=O)[O-])C2=Cc3c(CCC(=O)[O-])c(C)c4[n]3[Fe-2]35[N]6C(=CC1=[N+]23)C(=O)[C@](C)(CC(=O)[O-])C6=CC1=[N+]5C(=C4)[C@@](C)(CC(=O)[O-])C1=O; InChIKey GGXYCHFGFMSBLV-QKTWAQSNSA-J; ChEBI 140498; reaction: Sulfur-Acceptors + dihydro-heme d1 <=> 2 H+ + Donor-H2 + ferroheme d1 (rxn54113)
1,2-di-(12R-hydroxy-9Z-octadecenoyl)-sn-glycerol (cpd38046): formula C39H72O7, charge 0; SMILES CCCCCC[C@H](O)C/C=C\CCCCCCCC(=O)O[C@@H](CO)COC(=O)CCCCCCC/C=C/C[C@@H](O)CCCCCC; InChIKey IZAGFRITZBFHFI-TUAYVKMKSA-N; ChEBI 140525; reaction: 12-hydroxy-9-octadecenoyl-CoA + 1,2-di-(12R-hydroxy-9Z-octadecenoyl)-sn-glycerol <=> CoA + 1,2,3-tri-(12R-hydroxy-9Z-octadecenoyl)-glycerol (rxn54115)
1,2-dihexanoyl-sn-glycerol (cpd38047): formula C15H28O5, charge 0; SMILES CCCCCC(=O)OC[C@H](CO)OC(=O)CCCCC; InChIKey DRUFTGMQJWWIOL-ZDUSSCGKSA-N; synonyms (2S)-1,2-dihexanoylglycerol; (2S)-3-hydroxypropane-1,2-diyl dihexanoate; (S)-1,2-dihexanoylglycerol; 1,2-dicaproyl-sn-glycerol; ChEBI 140526; reaction: Oleoyl-CoA + 1,2-dihexanoyl-sn-glycerol <=> CoA + 1,2-dihexanoyl-3-(9Z-octadecenoyl)-sn-glycerol (rxn54116)
1,2-dihexanoyl-3-(9Z-octadecenoyl)-sn-glycerol (cpd38048): formula C33H60O6, charge 0; SMILES CCCCCCCC/C=C\CCCCCCCC(=O)OC[C@@H](COC(=O)CCCCC)OC(=O)CCCCC; InChIKey GECPZXRQQXVFDC-PPFYFSGOSA-N; ChEBI 140527; reaction: Oleoyl-CoA + 1,2-dihexanoyl-sn-glycerol <=> CoA + 1,2-dihexanoyl-3-(9Z-octadecenoyl)-sn-glycerol (rxn54116)
N-(5Z,8Z,11Z,14Z-eicosatetraenoyl)-1,2-diacyl-sn-glycero-3-phosphoethanolamine (cpd38049): formula C27H41NO9PR2, charge -1; SMILES *C(=O)OC[C@H](COP(=O)([O-])OCCNC(=O)CCC/C=C\C/C=C\C/C=C\C/C=C\CCCCC)OC(*)=O; synonyms N-(5Z,8Z,11Z,14Z-icosatetraenoyl)-1,2-diacyl-sn-glycero-3-phosphoethanolamine(1-); N-arachidonoyl-PE(1-); ChEBI 140532; reaction: H2O + N-(5Z,8Z,11Z,14Z-eicosatetraenoyl)-1,2-diacyl-sn-glycero-3-phosphoethanolamine <=> H+ + Anandamide + a 1,2-diacyl-sn-glycero-3-phosphate (rxn54118)
delta-cadinene (cpd38050): formula C15H24, charge 0; SMILES CC1=CC2C(=C(C)CCC2C(C)C)CC1; InChIKey FUCYIEXQVQJBKY-UHFFFAOYSA-N; synonyms 4,7-dimethyl-1-(propan-2-yl)-1,2,3,5,6,8a-hexahydronaphthalene; 4,7-dimethyl-1-isopropyl-1,2,3,5,6,8a-hexahydronaphthalene; rel-(1R,8aS)-1-isopropyl-4,7-dimethyl-1,2,3,5,6,8a-hexahydronaphthalene; ChEBI 140564; reaction: Farnesyldiphosphate => PPi + delta-cadinene (rxn54120)
3-O-[alpha-D-xylosyl-(1->3)-beta-D-glucosyl]-L-seryl residue (cpd38051): formula C14H24NO11R2, charge 1; SMILES *[NH2+][C@@H](CO[C@@H]1O[C@H](CO)[C@@H](O)[C@@H](O[C@H]2OC[C@@H](O)[C@H](O)[C@H]2O)[C@H]1O)C(*)=O; ChEBI 140575
3-O-(beta-D-glucosyl)-L-seryl residue (cpd38052): formula C9H16NO7R2, charge 1; SMILES *[NH2+][C@@H](CO[C@@H]1O[C@H](CO)[C@@H](O)[C@@H](O)[C@H]1O)C(*)=O; ChEBI 140576
a disubstituted aliphatic (S)-hydroxynitrile (cpd38053): formula C2HNOR2, charge 0; SMILES *C(*)(O)C#N; synonyms disubstituted aliphatic (S)-cyanohydrins; disubstituted aliphatic (S)-hydroxynitrile; disubstituted aliphatic (S)-hydroxynitriles; ChEBI 140597; reaction: a disubstituted aliphatic (S)-hydroxynitrile <=> HCN + a ketone (rxn54128)
3-O-[alpha-D-xylosyl-(1->3)-alpha-D-xylosyl-(1->3)-beta-D-glucosyl]-L-seryl residue (cpd38054): formula C19H32NO15R2, charge 1; SMILES *[NH2+][C@@H](CO[C@@H]1O[C@H](CO)[C@@H](O)[C@@H](O[C@H]2OC[C@@H](O)[C@H](O[C@H]3OC[C@@H](O)[C@H](O)[C@H]3O)[C@H]2O)[C@H]1O)C(*)=O; ChEBI 140599
tetrahydrosulfopterin (cpd38055): formula C18H26N6O5, charge 0; SMILES Nc1nc2c(c(=O)[nH]1)NC(CNc1ccc(C[C@H](O)[C@H](O)[C@H](O)CO)cc1)CN2; InChIKey NAKPFGZQINPHPR-FLTXBFBQSA-N; ChEBI 140605; reaction: H2O + Glycine + 5,10-methylenetetrahydrosulfopterin <=> L-Serine + tetrahydrosulfopterin (rxn54130)
5,10-methylenetetrahydrosulfopterin (cpd38056): formula C19H26N6O5, charge 0; SMILES Nc1nc2c(c(=O)[nH]1)N1CN(c3ccc(C[C@H](O)[C@H](O)[C@H](O)CO)cc3)CC1CN2; InChIKey ANKAHQUVZAJBJB-HUORLRHWSA-N; ChEBI 140606; reaction: H2O + Glycine + 5,10-methylenetetrahydrosulfopterin <=> L-Serine + tetrahydrosulfopterin (rxn54130)
S-(ADP-D-ribosyl)-L-cysteine residue (cpd38057): formula C18H25N6O14P2R2S, charge -1; SMILES *[NH2+][C@@H](CSC1O[C@H](COP(=O)([O-])OP(=O)([O-])OC[C@H]2O[C@@H](n3cnc4c(N)ncnc43)[C@H](O)[C@@H]2O)[C@@H](O)[C@H]1O)C(*)=O; ChEBI 140607
globoside NOR2 (cpd38062): formula C50H83N3O38R2, charge 0; SMILES *C(=O)N[C@@H](CO[C@@H]1O[C@H](CO)[C@@H](O[C@@H]2O[C@H](CO)[C@H](O[C@H]3O[C@H](CO)[C@H](O)[C@H](O[C@@H]4O[C@H](CO)[C@H](O[C@H]5O[C@H](CO)[C@H](O)[C@H](O[C@@H]6O[C@H](CO)[C@H](O)[C@H](O[C@H]7O[C@H](CO)[C@H](O)[C@H](O)[C@H]7O)[C@H]6NC(C)=O)[C@H]5O)[C@H](O)[C@H]4NC(C)=O)[C@H]3O)[C@H](O)[C@H]2O)[C@H](O)[C@H]1O)[C@@H](*)O; synonyms (Gal)4 (GalNAc)2 (Glc)1 (Cer)1; NOR2 antigen; ChEBI 140619; reaction: UDP-D-galactopyranose + globoside NORint <=> UDP + H+ + globoside NOR2 (rxn51755)